Relations of Homo sapiens UNC80 in Comparative Toxicogenomics Database, through Pathway Commons
Gene-to-gene relations here were derived automatically, often by joining two papers through a shared chemical. They need not mean that one gene acts on the other.

UNC80 has its expression controlled by NOG [PMID 27188386].
UNC80 has its state changed by CXCL8 [PMID 25435355, 28238931]; HSPA1A [PMID 25435355, 31730894].
UNC80 is affected by 17beta-estradiol [PMID 31614463]; 4,4'-sulfonyldiphenol [PMID 31601247]; Licochalcone B [PMID 33647349]; S-(1,2-dichlorovinyl)-L-cysteine [PMID 35811015]; aflatoxin B1 [PMID 27153756]; benzo[a]pyrene [PMID 25435355, 27901495, 30157460]; bis(2-ethylhexyl) phthalate [PMID 31163220]; caffeine [PMID 35688186]; dorsomorphin [PMID 27188386]; fulvestrant [PMID 31601247]; lead(0) [PMID 28903495]; lipopolysaccharide [PMID 35811015]; methylmercury chloride [PMID 28001369]; triclosan [PMID 30510588]; valproic acid [PMID 17963808, 23179753, 24383497, 24935251, 25979313, 26272509 and 3 more]; vorinostat [PMID 26272509, 27188386].